Possible Homo sapiens genes, matched automatically to the figure's text: MFN2, MOS, CAD

Caption: Signaling pathway mediating cardiovascular protection of OT. Activation of OTR-Gq and Gi/o proteins can directly increase Gqα subunit and Gβγ subunit signaling. These signals can cross-activate EGFR while activating their downstream signaling molecules, resulting in the activation of CaMK-AMPK, PKC-ε, PI3K/Akt-eNOS, H2S, and ERK1/2-CREB signaling cascades. These signaling cascades lead to the activation of a variety of cardioprotective functions including electrical stability, metabolic arrangement, inhibition of inflammation or oxidative stress, and others. AF, atrial fibrillation; Akt, protein kinase B; AMPK, AMP-activated protein kinase; Ang, angiotensin; CaMK, Ca2+/calmodulin-dependent protein kinase; CREB, cyclic AMP response element-binding protein; CSE, cystathionine-γ-lyase; Cx-43, connexin-43; EGFR, epidermal growth factor receptor; eNOS, endothelial nitric oxide synthase; ER, endoplasmic reticulum; ERK1/2, extracellular signal-regulated protein kinase 1/2; ET-1, endothelin-1; GRK, G protein-coupled receptor kinase; HMG-CoA reductase, 3-hydroxy-3-methyl-glutaryl-coenzyme A reductase; HPV, hypoxic pulmonary vasoconstriction; H2S, hydrogen sulfate; Kv1.5, voltage-gated potassium channel Kv1.5; MFN-2, mitofusin-2; mKATP C, mitochondrial ATP-dependent potassium channels; MOS, mitochondrial oxidative stress; PI3K, phosphatidylinositol 3-kinases; PKC, protein kinase C; PKG, protein kinase G; PLC-β3, phospholipase C-β3; PPAR, peroxisome proliferator-activated receptor; SR, sarcoplasmic reticulum; TCA cycle, tricarboxylic acid cycle; VSM, vascular smooth muscle; VE, ventricular ectopy. Other annotations refer to .
Paper: Therapeutic Potential of Oxytocin in Atherosclerotic Cardiovascular Disease: Mechanisms and Signaling Pathways. Ping Wang, et al. Front Neurosci. 2019;13:454. PMC6537480, F2
Pathway figure: Signaling pathway mediating cardiovascular protection of OT
